Protein: YWHAZ (tyrosine 3-monooxygenase/tryptophan 5-monooxygenase activation protein zeta)
Species: Homo sapiens
Database: PhosphoSitePlus regulatory sites
Protein type: Adaptor/scaffold; Motility/polarity/chemotaxis
UniProt: P63104

Modified sites with a known effect (6):
- K49 acetylation: NLLSVAYkNVVGARR | domain 14-3-3 | function: molecular association, regulation | process: apoptosis, induced | protein binding: KIF11 (disrupted); ATG9A (disrupted); AS160 (disrupted); BAD (disrupted) | PMID 25770209
- S58 phosphorylation: VVGARRSsWRVVSSI | domain 14-3-3 | function: protein degradation; molecular association, regulation; intracellular localization | process: apoptosis, altered | protein binding: 14-3-3 zeta (induced); Tau iso3 (disrupted); p53 (disrupted); 14-3-3 zeta (disrupted); ASK1 (disrupted); Tau (disrupted); HSP20 (disrupted); 14-3-3 epsilon (disrupted) | PMID 11956222; 16376338; 18559254; 19451227; 21081103; 35321476; 38492709
- S64 phosphorylation: SSWRVVSsIEQKTEG | domain 14-3-3 | function: activity, induced; molecular association, regulation; intracellular localization | process: transcription, induced | protein binding: AR (induced) | other binding: DNA (induced) | PMID 34697370
- K120 acetylation: ESKVFYLkMKGDYYR | domain 14-3-3 | function: molecular association, regulation | process: apoptosis, induced | protein binding: KIF11 (disrupted); ATG9A (disrupted); AS160 (disrupted); BAD (disrupted) | PMID 25770209
- S184 phosphorylation: FYYEILNsPEKACSL | domain 14-3-3 | function: protein stabilization; molecular association, regulation; protein conformation; phosphorylation | process: carcinogenesis, inhibited; apoptosis, induced; signaling pathway regulation | protein binding: HSP20 (induced); JNK1 (effect not reported); BAX (disrupted) | note: regulates BAD/BCL-xL signaling | PMID 15071501; 16009721; 18559254; 21081103; 37676279
- T232 phosphorylation: LTLWTSDtQGDEAEA | function: molecular association, regulation; protein conformation; activity, inhibited | protein binding: 14-3-3 zeta (disrupted); RAF1 (disrupted); Tau iso3 (disrupted); HSP20 (disrupted) | PMID 14613942; 15119949; 18559254; 21081103; 9360956
